# Raltegravir (INN)
KEGG drug D06676
Also called: MK-0518

Properties
- Formula: C20H21FN6O5
- Exact mass: 444.1557
- Mol weight: 444.42

Efficacy
- Antiviral, HIV integrase inhibitor

Targets
- HIV-1 integrase

Pathways of the targets
- Viral genome structure (ko03230)
- Viral replication (ko03240)
- Viral life cycle - HIV-1 (ko03250)

Metabolism
- Enzyme: UGT1A1

Class
- Antiviral
- DG03107  Anti-HIV agent
- DG03135  HIV integrase inhibitor
- Metabolizing enzyme substrate
- DG02924  UGT substrate
- DG03183  UGT1A1 substrate

Classification
- Anatomical Therapeutic Chemical (ATC) classification > J ANTIINFECTIVES FOR SYSTEMIC USE > J05 ANTIVIRALS FOR SYSTEMIC USE > J05A DIRECT ACTING ANTIVIRALS > J05AJ Integrase inhibitors > J05AJ01 Raltegravir
- Drug groups > Antiviral > DG03107  Anti-HIV agent > DG03135  HIV integrase inhibitor > DG00666  Raltegravir
- Drug groups > Metabolizing enzyme substrate > DG02924  UGT substrate > DG03183  UGT1A1 substrate > DG00666  Raltegravir
- Antimicrobials > Antivirals > Genome replication inhibitor > HIV integrase inhibitor
- Drug metabolizing enzymes and transporters [br08309.html] > Drug metabolizing enzymes

Comment
- ATC code: J05AJ01
- Chemical structure group: DG00666
- Product (DG00666): D07133<JP/US>

Cross-references
- CAS: 518048-05-0
- PubChem: 47208327
- ChEBI: 82960
- PDB-CCD: RLT[PDBj]
- LigandBox: D06676
- NIKKAJI: J2.509.696G
